MNXR200455: reaction in the MetaNetX namespace

Reaction: GDP + difucosyllacto-N-tetraose 1 + H(+) = GDP-beta-L-fucose + lacto-N-fucopentaose I
Mass and charge balanced.
Compounds:
- GDP (MNXM1103285; chebi:58189), C10H12N5O11P2, charge -3, SMILES NC1=NC2=C(N=CN2[C@@H]2O[C@H](COP(=O)([O-])OP(=O)([O-])[O-])[C@@H](O)[C@H]2O)C(=O)N1
- difucosyllacto-N-tetraose 1 (MNXM1560095; metacycM:CPD-26520), C38H65NO29, charge 0, SMILES CC(=O)N[C@H]1[C@H](O[C@H]2[C@@H](O)[C@@H](CO)O[C@@H](O[C@H]3[C@H](O)[C@@H](O)C(O)O[C@@H]3CO)[C@@H]2O)O[C@H](CO)[C@@H](O[C@H]2O[C@@H](C)[C@@H](O)[C@@H](O)[C@@H]2O)[C@@H]1O[C@@H]1O[C@H](CO)[C@H](O)[C@H](O)[C@H]1O[C@H]1O[C@@H](C)[C@@H](O)[C@@H](O)[C@@H]1O
- H(+) (MNXM1; mnx:PROTON), H, charge 1, SMILES [H+]
- GDP-beta-L-fucose (MNXM1364176; chebi:57273), C16H23N5O15P2, charge -2, SMILES C[C@@H]1O[C@H](OP(=O)([O-])OP(=O)([O-])OC[C@H]2O[C@@H](N3C=NC4=C3N=C(N)NC4=O)[C@H](O)[C@@H]2O)[C@@H](O)[C@H](O)[C@@H]1O
- lacto-N-fucopentaose I (MNXM1560087; metacycM:CPD-26512), C32H55NO25, charge 0, SMILES CC(=O)N[C@H]1[C@H](O[C@H]2[C@@H](O)[C@@H](CO)O[C@@H](O[C@H]3[C@H](O)[C@@H](O)C(O)O[C@@H]3CO)[C@@H]2O)O[C@H](CO)[C@@H](O)[C@@H]1O[C@@H]1O[C@H](CO)[C@H](O)[C@H](O)[C@H]1O[C@H]1O[C@@H](C)[C@@H](O)[C@@H](O)[C@@H]1O
EC numbers: 2.4.1

The same reaction in each source database:
- MetaCyc RXN-23991: GDP-beta-L-fucose + lacto-N-fucopentaose I => difucosyllacto-N-tetraose 1 + GDP + H+
